Causal activity model. Organism: Danio rerio.

1. activity of zgc:100846 [mutant phenotype: PMID 35963713]
   is causally upstream of or within axonogenesis [mutant phenotype: PMID 35963713]

Gene products: zgc:100846

Model: axonogenesis enabled by zgc100846 (D.rerio)